Reaction: ITP + D-Glucose <-> IDP + Glucose 6-phosphate (SABIO-RK)

Homo sapiens: hexokinase (EC 2.7.1.1), HK1 (P19367). Source: Purification, properties, and evidence for two subtypes of human placenta hexokinase type I (PMID 3341751).
  ITP + D-Glucose => Glucose 6-phosphate + IDP; tissue placenta; rate law Michaelis-Menten; pH 8.1, 37 °C; concentration(ITP) 0 to 0.005 M, concentration(D-Glucose) 0.005 M, Km(ITP) 0.0166 M, Vmax 0.0002888 mol s^-1 g^-1